Organism: Homo sapiens

Regulation collected from pathway and interaction resources:
1. AR (Androgen receptor) regulates transcription of [this gene product] [HTRIdb; PMID 20610535]

Intercellular roles and location: intracellular

Target: AGBL1
Identifier: Q96MI9
Protein name: Cytosolic carboxypeptidase 4